MNXR122255: palmitoyl-[glycerolipid] 3-(E)-desaturase

Reaction: 2 a reduced ferredoxin [iron-sulfur] cluster (MNXM169) + 2 H(+) (MNXM1) + O2 (MNXM735438) + 1-(9Z,12Z,15Z-octadecatrienoyl)-2-hexadecanoyl-sn-glycero-3-phospho-(1'-sn-glycerol) (MNXM9568) = 2 an oxidized ferredoxin [iron-sulfur] cluster (MNXM178) + 1-alpha-linolenoyl-2-(3E)-hexadecenoyl-phosphatidylglycerol (MNXM9576) + 2 H2O (WATER)
Mass and charge balanced.
Compounds:
- a reduced ferredoxin [iron-sulfur] cluster (MNXM169; metacycM:Reduced-ferredoxins), Fe2S2*8, charge 1, SMILES [*][*][Fe+2]1([*][*])[S-2][Fe+3]([*][*])([*][*])[S-2]1
- H(+) (MNXM1; mnx:PROTON), H, charge 1, SMILES [H+]
- O2 (MNXM735438; chebi:15379), O2, charge 0, SMILES O=O
- 1-(9Z,12Z,15Z-octadecatrienoyl)-2-hexadecanoyl-sn-glycero-3-phospho-(1'-sn-glycerol) (MNXM9568; slm:000040830), C40H72O10P, charge -1, SMILES CC/C=C\C/C=C\C/C=C\CCCCCCCC(=O)OC[C@H](COP(=O)([O-])OC[C@@H](O)CO)OC(=O)CCCCCCCCCCCCCCC
- an oxidized ferredoxin [iron-sulfur] cluster (MNXM178; metacycM:Oxidized-ferredoxins), Fe2S2*8, charge 2, SMILES [*][*][Fe+3]1([*][*])[S-2][Fe+3]([*][*])([*][*])[S-2]1
- 1-alpha-linolenoyl-2-(3E)-hexadecenoyl-phosphatidylglycerol (MNXM9576; metacycM:CPD-2186), C40H70O10P, charge -1, SMILES CC/C=C\C/C=C\C/C=C\CCCCCCCC(=O)OC[C@H](COP(=O)([O-])OC[C@@H](O)CO)OC(=O)C/C=C/CCCCCCCCCCCC
- H2O (WATER; mnx:WATER), H2O, charge 0, SMILES [H]O[H]
EC numbers: 1.14.19.43 (palmitoyl-[glycerolipid] 3-(E)-desaturase)

The same reaction in each source database:
- MetaCyc RXN-8319: 1-alpha-linolenoyl-2-palmitoyl-phosphatidylglycerol + dioxygen + 2 a reduced ferredoxin [iron-sulfur] cluster + 2 H+ => 1-alpha-linolenoyl-2-(3E)-hexadecenoyl-phosphatidylglycerol + 2 H2O + 2 an oxidized ferredoxin [iron-sulfur] cluster
